Pathway figure: Targeting Mitochondrial Cell Death Pathway to Overcome Drug Resistance with a Newly Developed Iron Chelate
Paper: Targeting Mitochondrial Cell Death Pathway to Overcome Drug Resistance with a Newly Developed Iron Chelate. Avishek Ganguly, et al. PLoS One. 2010;5(6):e11253. PMC2889820, F1
Automatic matches of the figure's words to Homo sapiens gene names (unchecked): TNFRSF11A, LEP, MICU1

Caption: (A)Chemical Structure of iron complex, iron (II) N-(2-hydroxyacetophenone) glycinate (FeNG). (B) Mass fragments of FeNG.
